DOCK3 (dedicator of cytokinesis 3)
Signalling relations curated in SPIKE. Organism: Homo sapiens.

Member of: RhoGEFs (family)
Interacts with: NCOA1 [PMID 17474147]; PIK3R1 [PMID 17474147]; NCK1 [PMID 17474147]; NEDD9 (IP) [PMID 18984162]; MTTP [PMID 17474147]; FYN [PMID 17474147]; SRC [PMID 17474147]; GRB2 [PMID 17474147]; AHSA1 [PMID 17474147]; ABL1 [PMID 17474147]; CRK (IP) [PMID 16713569, 17474147]; SLK [PMID 17474147]